Automatic matches of the figure's words to Homo sapiens gene names (unchecked): RET, CTNNB1, APC, JUND
Automatic matches of the figure's words to Mus musculus gene names (unchecked): Ret, ras, Ctnnb1, Apc, Jund, Cle

Caption: Schematic presentation of common molecular genetic aberrancies in parathyroid adenoma (PA; left) and carcinoma (PC; right). Green arrows represent activating events (such as activating mutations and/or protein overexpression) while red arrows depict deleterious events (inactivating mutations, downregulation or epigenetic silencing). Germline RET oncogenic mutations lead to activation of an intracellular Erk-RAS cascade followed by initiation of gene transcription and increased proliferation. Similarly, germline and somatic MEN1 inactivating mutations affect the regulation of the JunD transcription regulator. Moreover, germline and somatic CDC73 mutations affect epigenetic, transcriptional and cell cycle programs, underlying the development of both PAs and PCs. Additional mechanisms underlying the development of small subsets of PAs include mutational or epigenetic silencing of various cyclin-dependent kinase inhibitors (CDKIs) and up-regulation of cyclin D1 through a chromosomal inversion or via additional unknown mechanisms. Activating mutations in mitochondrial DNA (particularly NADH dehydrogenase gene family orthologs) and CTNNB1 (encoding beta-catenin) could underly the development of PA cases, although their specific roles as driver gene events are debated. For PCs, inactivating CDC73 gene mutations or promoter hypermethylation leads to the downregulation of parafibromin (PFIB), which regulates epigenetic, transcriptional and cell cycle programs. Depletion of additional cell cycle regulators (P53 and pRB) is also a recurrent theme in PC. Moreover, APC is in its normal state a negative regulator of the Wnt pathway, thereby inhibiting beta-catenin in the absence of upstream signaling from Frizzled type of membrane-bound receptors. Hypermethylation of the APC promoter has been demonstrated in PCs, thereby enhancing the Wnt pathway output—but APC also has DNA-binding capacity on its own and could possibly act independently from beta-catenin. Created with BioRender.com.
Paper: Genomics and Epigenomics in Parathyroid Neoplasia: from Bench to Surgical Pathology Practice. C. Christofer Juhlin, et al. Endocr Pathol. 2021;32(1):17-34. PMC7960610, F2
Pathway figure: Schematic presentation of common molecular genetic aberrancies in parathyroid adenoma (PA; left) and carcinoma (PC; right)
